ATP6V1C1 (Homo sapiens): relations recorded in HumanCyc
Pathway Commons derived these pairs by rule from the database's reactions. Any PMIDs belong to those reactions, and may not test the pair.

ATP6V1C1 catalyses a step that follows the step catalysed by AK1 [PMID 40615, 9572882, 9916796, 10888887, 11912132, 17662945 and 3 more]; AK2 [PMID 9572882, 9916796, 10888887, 18157129, 18632794, 19113919]; AK3 [PMID 9572882, 9916796, 10888887, 18157129, 18632794, 19113919]; AK4 [PMID 9572882, 9916796, 10888887, 18157129, 18632794, 19113919]; AK5 [PMID 9572882, 9916796, 10215863, 10888887, 18157129, 18632794 and 1 more]; AK7 [PMID 9572882, 9916796, 10888887, 18157129, 18632794, 19113919]; AK8 [PMID 9572882, 9916796, 10888887, 18157129, 18632794, 19113919]; DNM1 [PMID 9572882, 9916796, 10888887, 18157129, 18632794, 19113919]; DNM1L [PMID 9572882, 9916796, 10888887, 18157129, 18632794, 19113919]; DNM2 [PMID 9572882, 9916796, 10888887, 18157129, 18632794, 19113919]; DNM3 [PMID 9572882, 9916796, 10888887, 18157129, 18632794, 19113919]; GUK1 [PMID 177353, 211390, 6248551, 8663313, 9572882, 9916796 and 5 more]; LHPP [PMID 9572882, 9916796, 10888887, 18157129, 18632794, 19113919]; LSG1 [PMID 9572882, 9916796, 10888887, 18157129, 18632794, 19113919]; MTG1 [PMID 9572882, 9916796, 10888887, 18157129, 18632794, 19113919]; NADK [PMID 9572882, 9916796, 10888887, 11594753, 18157129, 18632794 and 1 more]; NAXD [PMID 9572882, 9916796, 10888887, 18157129, 18632794, 19113919 and 1 more]; NME1 [PMID 9572882, 9916796, 9924799, 10224039, 10888887, 12628346 and 3 more]; NME2 [PMID 9572882, 9916796, 9924799, 10224039, 10888887, 12628346 and 3 more]; NME2P1 [PMID 9572882, 9916796, 10888887, 18157129, 18632794, 19113919]; NME3 [PMID 9572882, 9916796, 10224039, 10888887, 12628346, 18157129 and 2 more]; NME4 [PMID 9098850, 9572882, 9916796, 10224039, 10888887, 12628346 and 3 more]; NME5 [PMID 9572882, 9916796, 10224039, 10888887, 12628346, 18157129 and 2 more]; NME6 [PMID 9572882, 9916796, 10224039, 10888887, 12628346, 18157129 and 2 more]; NME7 [PMID 9572882, 9916796, 10224039, 10888887, 12628346, 18157129 and 2 more].
ATP6V1C1 catalyses a step that follows the step catalysed by NOCT [PMID 9572882, 9916796, 10888887, 18157129, 18632794, 19113919 and 1 more]; NTPCR [PMID 9572882, 9916796, 10888887, 17291528, 18157129, 18632794 and 1 more]; PPA1 [PMID 9572882, 9916796, 10888887, 18157129, 18632794, 19113919]; PPA2 [PMID 9572882, 9916796, 10888887, 18157129, 18632794, 19113919]; PRUNE1 [PMID 9572882, 9916796, 10888887, 18157129, 18632794, 19113919].
ATP6V1C1 catalyses a step that precedes the step catalysed by ADCY1 [PMID 9572882, 9916796, 10888887, 18157129, 18632794, 19113919]; ADCY10 [PMID 9572882, 9916796, 10888887, 18157129, 18632794, 19113919]; ADCY2 [PMID 9572882, 9916796, 10888887, 18157129, 18632794, 19113919]; ADCY3 [PMID 9572882, 9916796, 10888887, 18157129, 18632794, 19113919]; ADCY4 [PMID 9572882, 9916796, 10888887, 18157129, 18632794, 19113919]; ADCY5 [PMID 9572882, 9916796, 10888887, 18157129, 18632794, 19113919]; ADCY6 [PMID 9572882, 9916796, 10888887, 18157129, 18632794, 19113919]; ADCY7 [PMID 9572882, 9916796, 10888887, 18157129, 18632794, 19113919]; ADCY8 [PMID 9572882, 9916796, 10888887, 18157129, 18632794, 19113919]; ADCY9 [PMID 9572882, 9916796, 10888887, 18157129, 18632794, 19113919]; CGAS [PMID 9572882, 9916796, 10888887, 18157129, 18632794, 19113919 and 1 more]; ENTPD1 [PMID 8529670, 8955160, 9572882, 9916796, 10888887, 18157129 and 2 more]; ENTPD3 [PMID 9572882, 9916796, 10888887, 18157129, 18632794, 19113919]; ENTPD8 [PMID 9572882, 9916796, 10888887, 18157129, 18632794, 19113919]; NADK [PMID 9572882, 9916796, 10888887, 11594753, 18157129, 18632794 and 1 more]; NME1 [PMID 9572882, 9916796, 9924799, 10224039, 10888887, 12628346 and 3 more]; NME2 [PMID 9572882, 9916796, 9924799, 10224039, 10888887, 12628346 and 3 more]; NME2P1 [PMID 9572882, 9916796, 10888887, 18157129, 18632794, 19113919]; NME3 [PMID 9572882, 9916796, 10224039, 10888887, 12628346, 18157129 and 2 more]; NME4 [PMID 9098850, 9572882, 9916796, 10224039, 10888887, 12628346 and 3 more]; NME5 [PMID 9572882, 9916796, 10224039, 10888887, 12628346, 18157129 and 2 more]; NME6 [PMID 9572882, 9916796, 10224039, 10888887, 12628346, 18157129 and 2 more]; NME7 [PMID 9572882, 9916796, 10224039, 10888887, 12628346, 18157129 and 2 more]; OAS1 [PMID 3753689, 9572882, 9916796, 10888887, 18157129, 18632794 and 1 more]; OAS2 [PMID 3350819, 9572882, 9916796, 10888887, 18157129, 18632794 and 1 more].
ATP6V1C1 catalyses a step that precedes the step catalysed by OAS3 [PMID 3350819, 9572882, 9880533, 9916796, 10888887, 18157129 and 2 more].